Reaction: O-[S-(3R)-hydroxy-(5Z)-dodecenoylpantetheine-4'-phosphoryl]-L-serine residue + NADP(+) = O-[S-3-oxo-(5Z-dodecenoylpantetheine)-4'-phosphoryl]-L-serine residue + H(+) + NADPH
Mass and charge balanced.

The same reaction in each source database:
- MetaCyc: a (3R,5Z)-3-hydroxydodec-5-enoyl-[acp] + NADP+ <= a (5Z)-3-oxododec-5-enoyl-[acp] + NADPH + H+
- ModelSEED: NADPH + a 3-oxo-cis-delta5-dodecenoyl-[acp] = NADP + a 3-hydroxy cis delta5-dodecenoyl-[acp]

Names: RXN0-2142.c; RXN0-2142.d; RXN0-2142.m; RXN0-2142.n; 3-oxoacyl-[acyl-carrier-protein] reductase
EC numbers: 1.1.1.100 (3-oxoacyl-[acyl-carrier-protein] reductase)
Source identifiers: MetaCyc RXN0-2142, ModelSEED rxn26006, ModelSEED rxn38520, ModelSEED rxn38521, ModelSEED rxn38522
MetaNetX MNXR123135
